Ortholog: nucleoid-associated protein Lsr2
KEGG ortholog K26249
Symbol: lsr2

## Functional classification
  KEGG Orthology (KO) > Brite Hierarchies > Protein families: genetic information processing > Chromosome and associated proteins
  Chromosome and associated proteins > Prokaryotic type > Nucleoid associated proteins > HNS (histone-like nucleoid structuring protein)

## Genes in model organisms
  Mycobacterium tuberculosis H37Rv: lsr2

## References
  Colangeli R et al. Transcriptional regulation of multi-drug tolerance and antibiotic-induced responses by the histone-like protein Lsr2 in M. tuberculosis. PLoS Pathog 3:e87 (2007) PMID:17590082
